Pathway figure: The Anticoagulant APC Pathway
Paper: Protective mechanisms of activated protein C in severe inflammatory disorders. Arne P Neyrinck, et al. Br J Pharmacol. 2009 Oct;158(4):1034-1047. PMC2785525, F1
Text mining of the figure suggests these Homo sapiens genes: APC, TF, FL1, F11, PLG

Caption: The Anticoagulant APC Pathway. TF is the major initiator of the coagulation cascade and can be up-regulated under inflammatory conditions. The activation of the coagulation cascade leads to the formation of thrombin (IIa) and fibrin. Thrombin and fibrin are responsible for the pro-inflammatory effects of coagulation. Thrombin signals through PAR-1 to exert its detrimental effects. APC is generated from the circulating protein C zymogen. Thrombin bound to TM activates protein C. Binding of protein C to the EPCR is responsible for a more efficient activation. After dissociation from EPCR, APC can exert its anticoagulant function. APC cleaves the activated coagulation factors FVa and FVIIIa that become inactive. APC further inactivates the PAI-1 resulting in increased fibrinolysis. These anticoagulant and pro-fibrinolytic characteristics are responsible for the indirect protective effects of APC during inflammatory disorders. APC bound to EPCR is responsible for its direct cytoprotective effects involving PAR-1 signalling. APC, activated protein C; EPCR, endothelial protein C receptor; PAI-1, plasminogen activator inhibitor-1; PAR-1, protease-activated receptor-1; t-PA, tissue-type plasminogen activator; TF, tissue factor; TM, thrombomodulin.
